Curated chemical-gene interactions, Comparative Toxicogenomics Database
Organism: organism not stated

The compound results in decreased activity of protein:
- KCNC2 (PMID 7643197)

Interactions in context:
- 1-Methyl-3-isobutylxanthine promotes the reaction [the compound results in decreased activity of KCNC2 protein] (PMID 7643197)
- KT 5720 inhibits the reaction [1-Methyl-3-isobutylxanthine promotes the reaction [the compound results in decreased activity of KCNC2 protein]] (PMID 7643197)
- N-(2-(methylamino)ethyl)-5-isoquinolinesulfonamide inhibits the reaction [1-Methyl-3-isobutylxanthine promotes the reaction [the compound results in decreased activity of KCNC2 protein]] (PMID 7643197)

Effects on cell and tissue processes:
- the compound results in decreased cell population proliferation, in Dermis, Fibroblasts (PMID 16687473)

Compound: 8-((4-chlorophenyl)thio)cyclic-3',5'-AMP (MeSH C015929)
